ARSK
Organism: Homo sapiens
Identifier: Q6UWY0
Protein name: Arylsulfatase K

Regulation collected from pathway and interaction resources:
FOXP3 (Forkhead box protein P3) regulates transcription of ARSK [HTRIdb; PMID 20554955]

Intercellular roles and location: ecm, extracellular, intracellular, secreted